Organisms with evidence: Rosa chinensis, Rosa hybrid cultivar
Source: PlantCyc 17.0

Reaction steps:
1. S-adenosyl-L-methionine + phloroglucinol => H+ + 3,5-dihydroxyanisole + S-adenosyl-L-homocysteine (EC 2.1.1)
   enzyme: phloroglucinol O-methyltransferase [Rosa chinensis], encoded by POMT; evidence: PMID 15122041. Note: A cDNA clone was isolated from rose Rosa chinensis petals. The cDNA was recombinantly expressed E.coli and the molecular weight of the protein was determined at 41.0 kDa. The functional analysis of the POMT protein purified on a nickel His-binding affinity column showed that it catalyzed the methylation of phloroglucinol. The native protein was purified by chromotography and the molecular mass determined by SDS-PAGE was 43.0kDa and the showed the same substrate specificity as the recombinant POMT.
2. S-adenosyl-L-methionine + 3,5-dihydroxyanisole => H+ + 3,5-dimethoxyphenol + S-adenosyl-L-homocysteine (EC 2.1.1)
   enzyme: 3,5-dihydroxyanisole O-methyltransferase [Rosa chinensis], encoded by RcOMT2; evidence: PMID 16233496. Note: A cDNA clone was isolated from cell free extracts of rose petals. The cDNA was recombinantly expressed in E.coli and the molecular weight of the protein was determined at 39.6 kDa. The protein was shown to catalyze the conversion of the precursor molecules phloroglucinol, 3,5-dihydroxyanisole and 3,5-dimethoxyphenol into 1,3,5-trimethoxybenzene. This recombinant protein was affinity purified and characterized. This portein showed 94.0% similarity with Prunus amygladus caffeic acid O-methyltransferase
   enzyme: orcinol O-methyltransferase [Rosa hybrid cultivar], encoded by OMT1. Note: A cDNA clone was isolated from cell free extract of Rosa hybrid cultivar petals. The cDNA was recombinantly expressed in E.coli and the molecular weight of the protein was determined at 41.2 kDa. The native protein purified on gelfiltration as well as the recombinant OMT1 protein were shown to methylate precursor molecules to 1,3,5-trimethoxybenzene and 3,5-dimethoxytoluene.
   enzyme: orcinol O-methyltransferase [Rosa hybrid cultivar], encoded by OMT2; evidence: PMID 12177504. Note: A cDNA clone was isolated from cell free extracts of Rosa hybrid cultivar petals. The cDNA was recombinantly expressed in E.coli and the molecular weight of the protein was determined at 41.2 kDa. The native protein was purified from Rosa hybrid cultivar petals on gel filtration and like the recombinant OMT catalytically methylate the precusrors of 1,3,5-trimethoxybenzene and 3,5-dimethoxytoluene.
   enzyme: 3,5-dihydroxyanisole O-methyltransferase [Rosa chinensis], encoded by RcOMT3; evidence: PMID 16233496. Note: A cDNA clone was isolated from cell free extracts of rose petals. The cDNA was recombinantly expressed in E.coli and the molecular weight of the protein was determined at 39.7 kDa. The protein was shown to catalyze the conversion of the presursor molecules phloroglucinol, 3,5-dihydroxyanisole and 3,5-dimethoxyphenol into 1,3,5-trimethoxybenzene. The recombinant proteins were affinity purified and characterized. This portein showed 94.0% similarity with Prunus amygladus caffeic acid O-methyltransferase.
3. S-adenosyl-L-methionine + 3,5-dimethoxyphenol => H+ + 1,3,5-trimethoxybenzene + S-adenosyl-L-homocysteine (EC 2.1.1)
   enzyme: 3,5-dimethoxyphenol O-methyltransferase [Rosa chinensis], encoded by RcOMT2; evidence: PMID 16233496. Note: A cDNA clone was isolated from cell free extracts of rose petals. The cDNA was recombinantly expressed in E.coli and the molecular weight of the protein was determined at 39.6 kDa. The protein was shown to catalyze the conversion of the precursor molecules phloroglucinol, 3,5-dihydroxyanisole and 3,5-dimethoxyphenol into 1,3,5-trimethoxybenzene. This recombinant protein was affinity purified and characterized. This portein showed 94.0% similarity with Prunus amygladus caffeic acid O-methyltransferase
   enzyme: orcinol O-methyltransferase [Rosa hybrid cultivar], encoded by OMT1. Note: A cDNA clone was isolated from cell free extract of Rosa hybrid cultivar petals. The cDNA was recombinantly expressed in E.coli and the molecular weight of the protein was determined at 41.2 kDa. The native protein purified on gelfiltration as well as the recombinant OMT1 protein were shown to methylate precursor molecules to 1,3,5-trimethoxybenzene and 3,5-dimethoxytoluene.
   enzyme: orcinol O-methyltransferase [Rosa hybrid cultivar], encoded by OMT2; evidence: PMID 12177504. Note: A cDNA clone was isolated from cell free extracts of Rosa hybrid cultivar petals. The cDNA was recombinantly expressed in E.coli and the molecular weight of the protein was determined at 41.2 kDa. The native protein was purified from Rosa hybrid cultivar petals on gel filtration and like the recombinant OMT catalytically methylate the precusrors of 1,3,5-trimethoxybenzene and 3,5-dimethoxytoluene.
   enzyme: 3,5-dimethoxyphenol O-methyltransferase [Rosa chinensis], encoded by RcOMT3; evidence: PMID 16233496. Note: A cDNA clone was isolated from cell free extracts of rose petals. The cDNA was recombinantly expressed in E.coli and the molecular weight of the protein was determined at 39.7 kDa. The protein was shown to catalyze the conversion of the presursor molecules phloroglucinol, 3,5-dihydroxyanisole and 3,5-dimethoxyphenol into 1,3,5-trimethoxybenzene. The recombinant proteins were affinity purified and characterized. This portein showed 94.0% similarity with Prunus amygladus caffeic acid O-methyltransferase.

Genes (5): POMT, RcOMT2, OMT1, OMT2, RcOMT3

This is the pathway 1,3,5-trimethoxybenzene biosynthesis

Identifier: PWY-5765
Pathway class: Aromatic Compound Biosynthesis; Aroma Compound Biosynthesis
Expected taxonomic range: Rosales
References: PMID 16233496, 17520281, 15122041

Summary:
Roses emit scent compounds that mainly belong to terpenoid, phenolic or fatty acid derivatives. The modern hybrid roses have lost their scent features as they have been bred for color and shape [PMID 17520281]. The ancestral European and Chinese roses emit scent compounds and the essential oils extracted from their petals is extensively used in perfumes, cosmetics and aromatherapy. The Chinese roses emit different scent compounds from the European roses, 1,3,5-trimethoxybenzene is one such compound that is predominant in the former variety and absent in the latter ones which produce phenolic methyl ethers [PMID 15122041]. TMB is produced by a three-step methylation from the precursor molecule phloroglucinol, and its two derivatives: 3,5-dihydroxyanisole and 3,5-dimethoxyphenol by O-methyltransferases [PMID 16233496]. Scent volatiles and the enzyme O-methyltransferase are localized in both epidermal layers of rose petals and emitted from there. The non-scented varieties showed no anatomical difference of the adaxial and abaxial petal layers and the lack of fragrance was solely due to reduction in both biosynthesis and emission of scent volatiles [PMID 17520281].
